Curated chemical-gene interactions, Comparative Toxicogenomics Database
Organism: Cyprinus carpio

The compound results in increased expression of mRNA:
- APOA1, APOA2 (PMID 16835292)

The compound results in decreased expression of mRNA:
- CALM1, PGRMC1 (PMID 16835292)

Compound: Tamoxifen (MeSH D013629)
